One subsystem of iCstr1054FB23 (BioModels MODEL2304270001), a genome-scale metabolic model of Corynebacterium striatum: 1 reaction and 2 genes.

1. Hexokinase (D-glucose:ATP), EC 2.7.1.1, 2.7.1.2
   ATP + D-Glucose → ADP + D-Glucose 6-phosphate + H+  (default)
   Genes: I6I11_03390 or I6I11_04775
   Rhea 17825, 17826; KEGG R00299; MetaNetX MNXR100612

Genes: I6I11_03390, I6I11_04775

Subsystem: Neomycin, kanamycin and gentamicin biosynthesis